Reaction: NADH + H+ + D-Fucose <-> NAD+ + Fucitol (SABIO-RK)
MetaNetX Reaction: MNXR133478

Candida intermedia: aldehyde reductase (EC 1.1.1.21). Source: Multiple forms of xylose reductase in Candida intermedia: comparison of their functional properties using quantitative structure-activity relationships, steady-state kinetic analysis, and pH studies (PMID 14690376).
  D-Fucose + H+ + NADH => Fucitol + NAD+; rate law Michaelis-Menten; pH 7, 25 °C; kcat/Km(D-Fucose) 1.457e+06 M^-1 s^-1, kcat 10.2 s^-1, concentration(NADH) 0.00022 M, Km(D-Fucose) 7e-06 M